Class: enzyme

Ligands:
Nexinhib20 (inhibitor, inhibition, family selective; pIC50 5.6; human; PMID 27702998)

Target: RAB27A, member RAS oncogene family
Family: RAB subfamily
Genes: human RAB27A; mouse Rab27a; rat Rab27a